Left side:
- N(4)-{beta-D-Gal-(1->4)-beta-D-GlcNAc-(1->2)-[beta-D-Gal-(1->4)-beta-D-GlcNAc-(1->4)]-alpha-D-Man-(1->3)-[beta-D-Gal-(1->4)-beta-D-GlcNAc-(1->2)-[beta-D-Gal-(1->4)-beta-D-GlcNAc-(1->6)]-alpha-D-Man-(1->6)]-beta-D-Man-(1->4)-beta-D-GlcNAc-(1->4)-beta-D-GlcNAc}-L-asparaginyl-[protein]: GENERIC:14443; reactive part N(4)-{beta-D-Gal-(1->4)-beta-D-GlcNAc-(1->2)-[beta-D-Gal-(1->4)-beta-D-GlcNAc-(1->4)]-alpha-D-Man-(1->3)-[beta-D-Gal-(1->4)-beta-D-GlcNAc-(1->2)-[beta-D-Gal-(1->4)-beta-D-GlcNAc-(1->6)]-alpha-D-Man-(1->6)]-beta-D-Man-(1->4)-beta-D-GlcNAc-(1->4)-beta-D-GlcNAc}-L-asparagine residue (CHEBI:140170)
- CMP-N-acetyl-beta-neuraminate [CMP-N-acetyl-β-neuraminate(2−)]: CHEBI:57812; formula C20H29N4O16P, charge -2; SMILES CC(=O)N[C@H]1[C@H]([C@H](O)[C@H](O)CO)O[C@](OP(=O)([O-])OC[C@H]2O[C@@H](n3ccc(N)nc3=O)[C@H](O)[C@@H]2O)(C(=O)[O-])C[C@@H]1O
Right side:
- N(4)-{beta-D-Gal-(1->4)-beta-D-GlcNAc-(1->2)-[beta-D-Gal-(1->4)-beta-D-GlcNAc-(1->4)]-alpha-D-Man-(1->3)-[alpha-Neu5Ac-(2->3)-beta-D-Gal-(1->4)-beta-D-GlcNAc-(1->2)-[beta-D-Gal-(1->4)-beta-D-GlcNAc-(1->6)]-alpha-D-Man-(1->6)]-beta-D-Man-(1->4)-beta-D-GlcNAc-(1->4)-beta-D-GlcNAc}-L-asparaginyl-[protein]: GENERIC:14444; reactive part N(4)-{beta-D-Gal-(1->4)-beta-D-GlcNAc-(1->2)-[beta-D-Gal-(1->4)-beta-D-GlcNAc-(1->4)]-alpha-D-Man-(1->3)-[alpha-Neu5Ac-(2->3)-beta-D-Gal-(1->4)-beta-D-GlcNAc-(1->2)-[beta-D-Gal-(1->4)-beta-D-GlcNAc-(1->6)]-alpha-D-Man-(1->6)]-beta-D-Man-(1->4)-beta-D-GlcNAc-(1->4)-beta-D-GlcNAc}-L-asparagine residue (CHEBI:140169)
- CMP [cytidine 5'-monophosphate(2−)]: CHEBI:60377; formula C9H12N3O8P, charge -2; SMILES Nc1ccn([C@@H]2O[C@H](COP(=O)([O-])[O-])[C@@H](O)[C@H]2O)c(=O)n1
- H(+) [hydron]: CHEBI:15378; formula H, charge 1; SMILES [H+]
Reaction SMILES (left to right): *N[C@@H](CC(=O)N[C@@H]1O[C@H](CO)[C@@H](O[C@@H]2O[C@H](CO)[C@@H](O[C@@H]3O[C@H](CO[C@H]4O[C@H](CO[C@]5([H])O[C@H](CO)[C@@H](O[C@@H]6O[C@H](CO)[C@H](O)[C@H](O)[C@H]6O)[C@H](O)[C@H]5NC(C)=O)[C@@H](O)[C@H](O)[C@@H]4O[C@@H]4O[C@H](CO)[C@@H](O[C@@H]5O[C@H](CO)[C@H](O)[C@H](O)[C@H]5O)[C@H](O)[C@H]4NC(C)=O)[C@@H](O)[C@H](O[C@H]4O[C@H](CO)[C@@H](O[C@@H]5O[C@H](CO)[C@@H](O[C@@H]6O[C@H](CO)[C@H](O)[C@H](O)[C@H]6O)[C@H](O)[C@H]5NC(C)=O)[C@H](O)[C@@H]4O[C@@H]4O[C@H](CO)[C@@H](O[C@@H]5O[C@H](CO)[C@H](O)[C@H](O)[C@H]5O)[C@H](O)[C@H]4NC(C)=O)[C@@H]3O)[C@H](O)[C@H]2NC(C)=O)[C@H](O)[C@H]1NC(C)=O)C(*)=O.[H][C@@]1([C@H](O)[C@H](O)CO)O[C@](OP(=O)([O-])OC[C@H]2O[C@@H](N3C=CC(N)=NC3=O)[C@H](O)[C@@H]2O)(C(=O)[O-])C[C@H](O)[C@H]1NC(C)=O>>*N[C@@H](CC(=O)N[C@@H]1O[C@H](CO)[C@@H](O[C@@H]2O[C@H](CO)[C@@H](O[C@@H]3O[C@H](CO[C@H]4O[C@H](CO[C@@H]5O[C@H](CO)[C@@H](O[C@@H]6O[C@H](CO)[C@H](O)[C@H](O)[C@H]6O)[C@H](O)[C@H]5NC(C)=O)[C@@H](O)[C@H](O)[C@@H]4O[C@@H]4O[C@H](CO)[C@@H](O[C@@H]5O[C@H](CO)[C@H](O)[C@H](O[C@]6(C(=O)[O-])C[C@H](O)[C@@H](NC(C)=O)[C@]([H])([C@H](O)[C@H](O)CO)O6)[C@H]5O)[C@H](O)[C@H]4NC(C)=O)[C@@H](O)[C@H](O[C@H]4O[C@H](CO)[C@@H](O[C@@H]5O[C@H](CO)[C@@H](O[C@@H]6O[C@H](CO)[C@H](O)[C@H](O)[C@H]6O)[C@H](O)[C@H]5NC(C)=O)[C@H](O)[C@@H]4O[C@@H]4O[C@H](CO)[C@@H](O[C@@H]5O[C@H](CO)[C@H](O)[C@H](O)[C@H]5O)[C@H](O)[C@H]4NC(C)=O)[C@@H]3O)[C@H](O)[C@H]2NC(C)=O)[C@H](O)[C@H]1NC(C)=O)C(*)=O.NC1=NC(=O)N([C@@H]2O[C@H](COP(=O)([O-])[O-])[C@@H](O)[C@H]2O)C=C1.[H+]
Status: approved, chemically balanced.

Literature: PMID:16238314, PMID:7130178, PMID:7204397, PMID:9184827

These participants make up RHEA:56264: N(4)-{beta-D-Gal-(1->4)-beta-D-GlcNAc-(1->2)-[beta-D-Gal-(1->4)-beta-D-GlcNAc-(1->4)]-alpha-D-Man-(1->3)-[beta-D-Gal-(1->4)-beta-D-GlcNAc-(1->2)-[beta-D-Gal-(1->4)-beta-D-GlcNAc-(1->6)]-alpha-D-Man-(1->6)]-beta-D-Man-(1->4)-beta-D-GlcNAc-(1->4)-beta-D-GlcNAc}-L-asparaginyl-[protein] + CMP-N-acetyl-beta-neuraminate = N(4)-{beta-D-Gal-(1->4)-beta-D-GlcNAc-(1->2)-[beta-D-Gal-(1->4)-beta-D-GlcNAc-(1->4)]-alpha-D-Man-(1->3)-[alpha-Neu5Ac-(2->3)-beta-D-Gal-(1->4)-beta-D-GlcNAc-(1->2)-[beta-D-Gal-(1->4)-beta-D-GlcNAc-(1->6)]-alpha-D-Man-(1->6)]-beta-D-Man-(1->4)-beta-D-GlcNAc-(1->4)-beta-D-GlcNAc}-L-asparaginyl-[protein] + CMP + H(+)
Gene Ontology function: GO:0008118 N-acetyllactosaminide alpha-2,3-sialyltransferase activity
Cross-references: MetaCyc RXN-19002
Specific form of: a beta-D-galactosyl-(1->4)-N-acetyl-beta-D-glucosaminyl derivative + CMP-N-acetyl-beta-neuraminate = an N-acetyl-alpha-neuraminyl-(2->3)-beta-D-galactosyl-(1->4)-N-acetyl-beta-D-glucosaminyl derivative + CMP + H(+) (RHEA:52316)
